# XylR regulon

Organism: Geobacillus kaustophilus HTA426
Source: RegPrecise 3
Regulator type: Transcription factor
Regulation mode: repressor
Size: 8 genes in 4 operons
Method: comparative genomics reconstruction; positions are relative to the first gene's start codon

Regulated operons:
Operon xylR
  Site: AATTAGTTTATTATATAAACTAAGA at -230 (score 6)
  xylR (GK2422): Transcriptional repressor of the xylose metabolism, ROK family
Operon xylF
  Site: ACTTTGTTTGTATTATGGACAAACA at -89 (score 5.6)
  xylF (GK1881): D-xylose ABC transporter (substrate-binding protein)
Operon xylA-xylB
  Site: ACTTTGTTTATATGATAGACAAACA at -87 (score 6.3)
  xylA (GK1875): Xylose isomerase (EC 5.3.1.5)
  xylB (GK1874): Xylulose kinase (EC 2.7.1.17)
Operon xylG-xylH-GK1878-galM
  Site: ACTTAGTTTATTAATCTAACTATCT at -44 (score 5.8)
  xylG (GK1880): D-xylose ABC transporter (ATP binding protein)
  xylH (GK1879): D-xylose ABC transporter (permease)
  GK1878: Oxidoreductase
  galM (GK1877): Aldose 1-epimerase (EC 5.1.3.3)

Biological process: Xylose utilization
Effector: Xylose
Regulator family: ROK
Regulator locus tag: GK2422
Regulog: XylR - Bacillales
